Organism: Corynebacterium efficiens (strain DSM 44549 / YS-314 / AJ 12310 / JCM 11189 / NBRC 100395)

Sub-pathway: sn-glycerol 3-phosphate from glycerol
Step 1 of 1: Glycerol kinase, gene glpK (CE2721), UniProt Q8FLY8, EC 2.7.1.30
  glycerol + ATP = sn-glycerol 3-phosphate + ADP + H(+) [RHEA:21644]
  Regulation: Inhibited by fructose 1,6-bisphosphate (FBP).
  Function: Key enzyme in the regulation of glycerol uptake and metabolism. Catalyzes the phosphorylation of glycerol to yield sn-glycerol 3-phosphate.
  Evidence for the pathway: by sequence model

Pathway: glycerol degradation via glycerol kinase pathway (polyol metabolism) in Corynebacterium efficiens (strain DSM 44549 / YS-314 / AJ 12310 / JCM 11189 / NBRC 100395).
